ECE1 (endothelin converting enzyme 1)
Homo sapiens, PhosphoSitePlus regulatory sites

Protein type: Cell surface; EC 3.4.24.71; Membrane protein, integral; Protease; Vesicle
UniProt: P42892-3

Modified sites with a known effect (4):
- K6 ubiquitylation: __MMSTYkRATLDEE | function: protein degradation | process: cell growth, inhibited; cell motility, inhibited | note: in ECE1cK6R CD44, CD133 transcription is induced; ECE1cK6R mutant is stable;  ECE1cK6R mutant enhancement of cell migration and invasion; K6R mutant enhances stability, tumor growth and EMT invasiveness | PMID 31788944; 36766848
- T9 phosphorylation: MSTYKRAtLDEEDLV | function: protein stabilization | process: cell motility, induced | note: colon cancer cell invasion. | PMID 26543229
- S18 phosphorylation: DEEDLVDsLSEGDAY | function: protein stabilization; intracellular localization; phosphorylation | process: cell cycle regulation; carcinogenesis, induced; cell growth, induced; cell motility, induced; apoptosis, inhibited; transcription, induced | PMID 26543229; 32850305; 36766848
- S20 phosphorylation: EDLVDSLsEGDAYPN | function: protein stabilization; intracellular localization; phosphorylation | process: cell cycle regulation; carcinogenesis, induced; cell growth, induced; cell motility, induced; apoptosis, inhibited; transcription, induced | PMID 26543229; 32850305; 36766848
